Pathway figure: Growth factor interaction with growth factor receptors on the cell surface to initiate PI3K/Akt pathway responsible for cell cycle progression, survival, and proliferation
Paper: Strategies to promote donor cell survival: combining preconditioning approach with stem cell transplantation. Husnain Kh Haider, et al. J Mol Cell Cardiol. ;45(4):554-566. PMC2670565, F3

Caption: Schematic representation of growth factor interaction with growth factor receptors on the cell surface to initiate PI3K/Akt pathway responsible for cell cycle progression, survival, and proliferation.
